MNXR108600: ATP:myosin-heavy-chain O-phosphotransferase

Reaction: Myosin heavy chain + H(+) + ATP = ADP + Myosin heavy-chain phosphate
Mass and charge balanced.
EC numbers: 2.7.11.7 ([myosin heavy-chain] kinase)

The same reaction in each source database:
- KEGG R04023 (ATP:myosin-heavy-chain O-phosphotransferase): ATP + Myosin heavy chain <=> ADP + Myosin heavy-chain phosphate
- MetaCyc 2.7.11.7-RXN: a myosin heavy chain + ATP = a myosin-heavy chain-phosphate + ADP
- ModelSEED rxn06560 (ATP:myosin-heavy-chain O-phosphotransferase; R04023): ATP + Myosin heavy chain = ADP + H+ + Myosin heavy-chain phosphate
